iECD_1391: Murein Biosynthesis
Organism: Escherichia coli BL21(DE3)
15 reactions and 10 genes.

1. Murein polymerizing transglycosylase
   2 Undecaprenyl-diphospho-N-acetylmuramoyl-(N-acetylglucosamine)-L-ala-D-glu-meso-2,6-diaminopimeloyl-D-ala-D-ala [cytosol] → 2 H+ [cytosol] + Two linked disacharide pentapeptide murein units (uncrosslinked, middle of chain) [periplasm] + 2 Undecaprenyl diphosphate [cytosol]
   Genes: (mrcA and mviN) or (mrcB and mviN) or (mviN and pbpC)

2. Murein crosslinking transpeptidase 1A:(A2pm->D-ala) (periplasm)
   Two linked disacharide pentapeptide murein units (uncrosslinked, middle of chain) → D-Alanine + Two disacharide linked murein units, pentapeptide crosslinked tetrapeptide (A2pm->D-ala) (middle of chain)  (periplasm)
   Genes: ftsI or mrdA or mrcB or mrcA

3. Murein D,D-carboxypeptidase (murein5px4p) (periplasm), EC 3.4.16.4
   H2O + Two disacharide linked murein units, pentapeptide crosslinked tetrapeptide (A2pm->D-ala) (middle of chain) → D-Alanine + Two disacharide linked murein units, tetrapeptide corsslinked tetrapeptide (A2pm->D-ala) (middle of chain)  (periplasm)
   Genes: dacA or dacB or dacC or dacD

4. Murein L,D-carboxypeptidase (murein5px4p) (periplasm), EC 3.4.17.13
   H2O + Two disacharide linked murein units, pentapeptide crosslinked tetrapeptide (A2pm->D-ala) (middle of chain) → D-Alanyl-D-alanine + Two disacharide linked murein units, tripeptide crosslinked tetrapeptide (A2pm->D-ala) (middle of chain)  (periplasm)

5. Murein crosslinking transpeptidase 1B:(A2pm->A2pm) (periplasm)
   Two linked disacharide pentapeptide murein units (uncrosslinked, middle of chain) → D-Alanyl-D-alanine + Two disacharide linked murein units, pentapeptide corsslinked tripeptide (A2pm->A2pm) (middle of chain)  (periplasm)
   Genes: mrcB or mrcA

6. Murein L,D-carboxypeptidase (murein5px3p) (periplasm), EC 3.4.17.13
   H2O + Two disacharide linked murein units, pentapeptide corsslinked tripeptide (A2pm->A2pm) (middle of chain) → D-Alanyl-D-alanine + Two disacharide linked murein units, tripeptide crosslinked tripeptide (A2pm->A2pm) (middle of chain)  (periplasm)

7. Murein D,D-carboxypeptidase (murein5p5p) (periplasm), EC 3.4.16.4
   H2O + Two linked disacharide pentapeptide murein units (uncrosslinked, middle of chain) → D-Alanine + Two linked disacharide pentapeptide and tetrapeptide murein units (uncrosslinked, middle of chain)  (periplasm)
   Genes: dacA or dacB or dacC or dacD

8. Murein D,D-carboxypeptidase (murein5p4p) (periplasm), EC 3.4.16.4
   H2O + Two linked disacharide pentapeptide and tetrapeptide murein units (uncrosslinked, middle of chain) → D-Alanine + Two linked disacharide tetrapeptide murein units (uncrosslinked, middle of chain)  (periplasm)
   Genes: dacA or dacB or dacC or dacD

9. Murein L,D-carboxypeptidase (murein4p4p) (periplasm), EC 3.4.17.13
   H2O + Two linked disacharide tetrapeptide murein units (uncrosslinked, middle of chain) → D-Alanine + Two linked disacharide tetrapeptide and tripeptide murein units (uncrosslinked, middle of chain)  (periplasm)

10. Murein L,D-carboxypeptidase (murein4p3p) (periplasm), EC 3.4.17.13
   H2O + Two linked disacharide tetrapeptide and tripeptide murein units (uncrosslinked, middle of chain) → D-Alanine + Two linked disacharide tripeptide murein units (uncrosslinked, middle of chain)  (periplasm)

11. Murein polymerizing transglycosylase 2 (three linked units)
   Two linked disacharide pentapeptide murein units (uncrosslinked, middle of chain) [periplasm] + Undecaprenyl-diphospho-N-acetylmuramoyl-(N-acetylglucosamine)-L-ala-D-glu-meso-2,6-diaminopimeloyl-D-ala-D-ala [cytosol] → H+ [cytosol] + Three linked disacharide pentapeptide murein units (uncrosslinked, middle of chain) [periplasm] + Undecaprenyl diphosphate [cytosol]
   Genes: (mrcA and mviN) or (mrcB and mviN) or (mviN and pbpC)

12. Murein crosslinking transpeptidase 1A:(A2pm->D-ala) (periplasm)
   Three linked disacharide pentapeptide murein units (uncrosslinked, middle of chain) → 2 D-Alanine + Three disacharide linked murein units (pentapeptide crosslinked tetrapeptide (A2pm->D-ala) tetrapeptide corsslinked tetrapeptide (A2pm->D-ala)) (middle of chain)  (periplasm)
   Genes: ftsI or mrdA or mrcA or mrcB

13. Murein D,D-carboxypeptidase (murein5px4px4p) (periplasm), EC 3.4.16.4
   H2O + Three disacharide linked murein units (pentapeptide crosslinked tetrapeptide (A2pm->D-ala) tetrapeptide corsslinked tetrapeptide (A2pm->D-ala)) (middle of chain) → D-Alanine + Three disacharide linked murein units (tetrapeptide crosslinked tetrapeptide (A2pm->D-ala) & tetrapeptide corsslinked tetrapeptide (A2pm->D-ala)) (middle of chain)  (periplasm)
   Genes: dacA or dacB or dacC or dacD

14. Murein L,D-carboxypeptidase (murein5p5p) (periplasm), EC 3.4.17.13
   H2O + Two linked disacharide pentapeptide murein units (uncrosslinked, middle of chain) → D-Alanyl-D-alanine + Two linked disacharide pentapeptide and tripeptide murein units (uncrosslinked, middle of chain)  (periplasm)

15. Murein D,D-carboxypeptidase (murein5p3p) (periplasm), EC 3.4.16.4
   H2O + Two linked disacharide pentapeptide and tripeptide murein units (uncrosslinked, middle of chain) → D-Alanine + Two linked disacharide tetrapeptide and tripeptide murein units (uncrosslinked, middle of chain)  (periplasm)
   Genes: dacA or dacB or dacC or dacD